ENTPD3 (Homo sapiens): relations recorded in KEGG
The pairs below are inferred automatically from reactions and complexes. Any citations are for those, not for the pair itself.

ENTPD3 catalyses a step that follows the step catalysed by A4GALT; ABO; ALG13; ALG14; ALG5; B3GALNT1; B3GALT1; B3GALT2; B3GALT4; B3GALT5; B3GALT6; B3GAT2; B3GNT3; B3GNT5; B3GNT6; B4GALNT1; B4GALT1; B4GALT2; B4GALT3; B4GALT4; B4GALT6; B4GALT7; B4GAT1; C1GALT1; CA1.
ENTPD3 catalyses a step that follows the step catalysed by CD38; CDS1; CHPF2; CHSY1; CMAS; CSGALNACT2; DOLK; DPM2; EXT1; EXTL1; EXTL3; GALC; GALNT4; GBGT1; GCNT1; GCNT2; GCNT3; GCNT4; GLB1; GNE; GYS2; MGAT1; MGAT2; MGAT3; MGAT4B.
ENTPD3 catalyses a step that follows the step catalysed by MGAT4C; MGAT5; NADK [PMID 11594753]; NNT; PCK2; PCYT1A; PCYT2; PFKP [PMID 340460, 2115809, 2923620, 3081514, 3338458, 8401296 and 6 more]; PIGA; PIGC; PIGH; PIGP; PIGQ; PIGY; PLOD3; PPCS; RFK; SUCLA2 [PMID 7592562, 9765291, 13783048]; SUCLG1 [PMID 7592562, 9765291, 13783048]; SUCLG2 [PMID 7592562, 9765291, 13783048]; UGCG; UGT1A1; UGT1A10; UGT1A3; UGT1A4.
ENTPD3 catalyses a step that follows the step catalysed by UGT1A5; UGT1A6; UGT1A7; UGT1A8; UGT1A9; UGT2A1; UGT2A2; UGT2A3; UGT2B10; UGT2B11; UGT2B15; UGT2B17; UGT2B28; UGT2B4; UGT2B7; UGT8; XYLT1; XYLT2.
ENTPD3 catalyses a step that precedes the step catalysed by A4GALT; ABO; ACSL4 [PMID 7592562, 9784915, 10479480, 10675551, 11707336, 11923312 and 3 more]; ACSM5; ACSS2; ADPGK; ALG13; ALG14; ALG5; ASNS; ASS1; B3GALNT1; B3GALT4; B3GALT5; B3GNT5; B3GNT6; B4GALNT1; B4GALT3; B4GALT6; C1GALT1; CARNS1; CDIPT; CEPT1; CHPF2; CHPT1.
ENTPD3 catalyses a step that precedes the step catalysed by CHSY1; CRLS1; CSGALNACT2; DOLK; DPAGT1; DPM2; EXT1; EXTL1; EXTL3; FBP1; G6PC1; G6PC2; GALC; GALNT4; GBGT1; GCK; GCNT1; GCNT3; GCNT4; GLB1; HK1; HK2; HK3; HKDC1; HLCS.
ENTPD3 catalyses a step that precedes the step catalysed by LIPT1; MGAT1; MGAT2; MGAT3; MGAT4B; MGAT4C; MGAT5; NADK; NADSYN1; NNT; PCK2; PFKP [PMID 340460, 2115809, 2923620, 3081514, 3338458, 8401296 and 6 more]; PGS1; PIGA; PIGC; PIGH; PIGP; PIGQ; PIGY; PLOD3; PPCS; PYGM; RFK; SELENOI; SEPHS1.
ENTPD3 catalyses a step that precedes the step catalysed by SGMS1; SLC27A5; ST3GAL1; ST3GAL5; ST6GAL1; ST6GALNAC1; ST6GALNAC3; ST6GALNAC4; ST6GALNAC5; ST6GALNAC6; ST8SIA1; ST8SIA5; SUCLA2 [PMID 7592562, 9765291, 11923312, 11994049, 13163064, 13783048 and 1 more]; SUCLG1 [PMID 7592562, 9765291, 11923312, 11994049, 13163064, 13783048 and 1 more]; SUCLG2 [PMID 7592562, 9765291, 11923312, 11994049, 13163064, 13783048 and 1 more]; UGCG; UGT1A1; UGT1A10; UGT1A3; UGT1A4; UGT1A5; UGT1A6; UGT1A7; UGT1A8; UGT1A9.
ENTPD3 catalyses a step that precedes the step catalysed by UGT2A1; UGT2A2; UGT2A3; UGT2B10; UGT2B11; UGT2B15; UGT2B17; UGT2B28; UGT2B4; UGT2B7; UGT8.